Curated chemical-gene interactions, Comparative Toxicogenomics Database
Organism: Homo sapiens

Interactions in context:
- the compound binds to and results in increased activity of HRH3 protein (PMID 12100006, 12706455)
- the compound binds to and results in increased activity of HRH4 protein (PMID 11181941)
- [the compound binds to and results in increased activity of HRH4 protein] which results in increased abundance of Calcium (PMID 11181941)

Compound: imetit (MeSH C077430)
